ILF2 (interleukin enhancer binding factor 2)
Homo sapiens, OmniPath curated transcription factor targets

Targets, with the resources that list them (3):
- ACRV1 (acrosomal vesicle protein 1): TRRUST; PMID 17942973
- IL2 (interleukin 2): TRRUST; PMID 9065434
- ILF3 (interleukin enhancer binding factor 3): TRRUST; PMID 11739746
